Possible Homo sapiens genes, matched automatically to the figure's text: ACAT1, ACAT2, HMGCS1, HMGCR, KLHL27, MVK, PMVK, DPM1, MVD, DPAGT1, ALG5, NUS1, DHDDS, FDPS, DOLK, SRD5A3, FDFT1, DHCR24, DHCR7

Caption: Schematic Representation of the Mevalonate Pathway, Dolichol Synthesis, and the Requirement of Dolichyl Phosphate (Dol-P) for N-Linked Oligosaccharide GenerationFarnesyl diphosphate (FPP), an important pre-squalene intermediate of the mevalonate pathway, undergoes DHDDS/NUS1-catalyzed condensation with multiple isopentenyl pyrophosphate (IPP) units to generate polyprenyl pyrophosphate (diphosphate), and ultimately the obligate glycan carrier, Dol-PP. Gene products involved in synthesis of dolichol and Dol-P-saccharide/oligosaccharide intermediates, and hence implicated in CDG-1 (Congenital Disorders of Glycosylation), have been represented. The enzymatic activity provided by DHDDS and NUS1 catalyzes the commitment step of dolichol synthesis; hence mutations in either DHDDS or NUS1 are hypothesized to block protein N-glycosylation, and are classified as CDG-I. Dolichol (structure in inset), is an acyclic isoprenoid consisting of 18–21 isoprene units.
Paper: Retinal Degeneration Caused by Rod-Specific Dhdds Ablation Occurs without Concomitant Inhibition of Protein N-Glycosylation. Sriganesh Ramachandra Rao, et al. iScience. 2020 Jun 26;23(6):101198. PMC7287266, F1
Pathway figure: Retinal Degeneration Caused by Rod-Specific Dhdds Ablation Occurs without Concomitant Inhibition of Protein N-Glycosylation
